Organism: Caenorhabditis elegans

Receptors in cell-cell communication lists:
- ddr-2 (Discoidin domain-containing receptor tyrosine kinase B): listed by Armingol 2022; Cell adhesion; ecm-component; Collagen to Discoidin domain receptor; literature supported
- ina-1 (Integrin alpha ina-1): listed by Armingol 2022; Cell adhesion; ecm-component; Collagen to Integrin; literature supported
- pat-2 (Integrin alpha pat-2): listed by Armingol 2022; Cell adhesion; ecm-component; Collagen to Integrin; literature supported
- pat-3 (Integrin beta pat-3): listed by Armingol 2022; Cell adhesion; ecm-component; Collagen to Integrin; literature supported

Ligand: emb-9
Protein name: Collagen alpha-1(IV) chain